Organism: Enterobacteriales
Source: RegPrecise 3
Regulator type: Transcription factor
Regulation mode: activator (repressor)
Genomes: Salmonella typhimurium LT2 (3 genes); Erwinia carotovora subsp. atroseptica SCRI1043 (3 genes); Klebsiella pneumoniae subsp. pneumoniae MGH 78578 (3 genes); Citrobacter koseri ATCC BAA-895 (3 genes); Serratia proteamaculans 568 (3 genes); Enterobacter sp. 638 (3 genes); Escherichia coli str. K-12 substr. MG1655 (3 genes)
Most common sites: TGCTGTCAATATGACACTA, GGTTGTCAAAATGACAATG, CATTGTCATTTTGACAACC, TAGTGTCATATTGACAGCA, CTGTGTCATTAAGACAATA, GTGTGTCAATTTGACAATC

Regulated gene orthologs, most conserved first:
- norR (anaerobic nitric oxide reductase transcription regulator, Fis family): 7 of 7 genomes (STM2839, ECA0903, KPN_03044, CKO_04063, Spro_3032, Ent638_3181, b2709)
- norV (Anaerobic nitric oxide reductase flavorubredoxin): 7 of 7 genomes (STM2840, ECA0902, KPN_03045, CKO_04064, Spro_3033, Ent638_3182, b2710)
- norW (Nitric oxide reductase FlRd-NAD(+) reductase (EC 1.18.1.-)): 7 of 7 genomes (STM2841, ECA0901, KPN_03046, CKO_04065, Spro_3034, Ent638_3183, b2711)

Regulog: NorR - Enterobacteriales
Biological process: Nitrosative stress response
Effector: Nitric oxide
Regulator family: Fis
